# galacturonosyltransferase WbtD
KEGG ortholog K13004
Symbol: wbtD
EC: 2.4.1.-

Functional classification
  KEGG Orthology (KO) > Brite Hierarchies > Protein families: metabolism > Lipopolysaccharide biosynthesis proteins
  Lipopolysaccharide biosynthesis proteins > O-antigen repeat unit

Cross-references
  COG: COG0438
  CAZy: GT4

References
  Thomas RM et al. The immunologically distinct O antigens from Francisella tularensis subspecies tularensis and Francisella novicida are both virulence determinants and protective antigens. Infect Immun 75:371-8 (2007) doi:10.1128/IAI.01241-06
